Compound: 3,4-Methylenedioxymethamphetamine
KEGG compound C07577
Also called: N-Methyl-3,4-methylenedioxyamphetamine; MDMA

[Properties]
Formula: C11H15NO2
Exact mass: 193.1103
Mol weight: 193.24

[Classification]
Narcotics and psychotropics in Japan [br08308.html] > Narcotics by Cabinet Order Article 1 (163 substances)

[Comment]
Same as: D11172

[Cross-references]
CAS: 42542-10-9
PubChem: 9780
NIKKAJI: J276.360E
